Agmatine biosynthesis in Shewanella baltica (strain OS185)

Class: Amine and polyamine biosynthesis

Sub-pathway: agmatine from L-arginine
Step 1 of 1: Biosynthetic arginine decarboxylase, gene speA (Shew185_1761), UniProt A6WM65, EC 4.1.1.19
  L-arginine + H(+) = agmatine + CO2 [RHEA:17641]
  Cofactors: Mg(2+), pyridoxal 5'-phosphate
  Evidence for the pathway: by sequence model
